Candidate Homo sapiens genes, from OCR of the figure and alias matching: PTCH2, GLI1, PTCH1

Caption: Hedgehog pathway is involved in NC-induced inhibition of EMT and CSCs-like properties in breast cancer cells. In MDA-MB-468 and MCF-7 cells exposed to NC, the schematic picture shows the effects of NC dual-blocking EMT and CSCs-like properties and then targeting breast cancer migration and invasion through inactivation of Hedgehog signaling
Paper: Hedgehog pathway is involved in nitidine chloride induced inhibition of epithelial-mesenchymal transition and cancer stem cells-like properties in breast cancer cells. Mingjuan Sun, et al. Cell Biosci. 2016;6:44. PMC4910241, F7
Pathway figure: Hedgehog pathway is involved in NC-induced inhibition of EMT and CSCs-like properties in breast cancer cells
